Candidate Homo sapiens genes, from OCR of the figure and alias matching: BAD, EIF4B, MAP4K3, BAX

Caption: Proposed mechanism for MAP4K3 cell death signaling. Activation of mTORC1 by MAP4K3 modulates the activity of eIF4B and eIF4E. Of these, eIF4E is a component of the CAP-binding complex eIF4F whereas eIF4B promotes the RNA helicase activity of eIF4A (reviewed in ref. ). eIF4F is a modulator of eukaryotic mRNA stability (). MAP4K3 signaling leads to up-regulation of the BH3-only proteins PUMA and BAD in an mTORC1-dependent manner. PUMA and BAD, in turn, are capable of neutralizing anti-apoptotic BCL-2 family members, leading to BAX activation and caspase-dependent cell death. In parallel, MAP4K3 signaling through JNK induces BIM phosphorylation. The direct activation of BAX by BIM, together with the neutralization of BCL-XL by PUMA or BAD, results in activation of the intrinsic apoptosis pathway.
Paper: MAP4K3 modulates cell death via the post-transcriptional regulation of BH3-only proteins. David Lam, et al. Proc Natl Acad Sci U S A. 2009 Jul 21;106(29):11978-11983. PMC2707271, F5
Pathway figure: Proposed mechanism for MAP4K3 cell death signaling
